L-leucine biosynthesis in Azotobacter vinelandii

Class: Amino-acid biosynthesis

Sub-pathway: L-leucine from 3-methyl-2-oxobutanoate
Step 2 of 4: 3-isopropylmalate dehydratase large subunit, gene leuC, UniProt P96195, EC 4.2.1.33
  (2R,3S)-3-isopropylmalate = (2S)-2-isopropylmalate [RHEA:32287]
  Cofactors: [4Fe-4S] cluster
  Evidence for the pathway: by sequence model
Step 2 of 4: 3-isopropylmalate dehydratase small subunit, gene leuD, UniProt P96196, EC 4.2.1.33
  (2R,3S)-3-isopropylmalate = (2S)-2-isopropylmalate [RHEA:32287]
Step 3 of 4: 3-isopropylmalate dehydrogenase, gene leuB, UniProt P96197, EC 1.1.1.85
  (2R,3S)-3-isopropylmalate + NAD(+) = 4-methyl-2-oxopentanoate + CO2 + NADH [RHEA:32271]
  Cofactors: Mg(2+), Mn(2+)
  Location: Cytoplasm
  Function: Catalyzes the oxidation of 3-carboxy-2-hydroxy-4-methylpentanoate (3-isopropylmalate) to 3-carboxy-4-methyl-2-oxopentanoate. The product decarboxylates to 4-methyl-2 oxopentanoate.
